# transmembrane protein 184
KEGG ortholog K28788
Symbol: TMEM184, SLC51C

Genes in model organisms:
* Homo sapiens (human): TMEM184A, TMEM184B, TMEM184C
* Drosophila melanogaster (fruit fly): Tmep, CG5850
* Arabidopsis thaliana (thale cress): AT1G11200, AT1G23070, AT1G77220, AT3G05940, AT4G21570, LAZ1, AT5G26740
* Rattus norvegicus (rat): Tmem184c, Tmem184a, Tmem184b
* Oryza sativa japonica (Japanese rice): 4330269, 4333080, 4334648, 4336668, 4339325, OsMac1, 4342821, 4343327
